Pathway figure: MAL Is a Regulator of the Recruitment of Myelin Protein PLP to Membrane Microdomains
Paper: MAL Is a Regulator of the Recruitment of Myelin Protein PLP to Membrane Microdomains. Marjolein Bijlard, et al. PLoS One. 2016;11(5):e0155317. PMC4865042, F7
Possible Homo sapiens genes, matched automatically to the figure's text: MAL, AGO2, EDN3

Caption: In the absence of MAL (upper part), newly synthesized PLP is transported to the myelin membrane via an indirect pathway, involving (i) vesicular transport to the apical-like cell body plasma membrane prior to basolateral-like myelin membranes and (ii) temporal accumulation in a late endosomal compartment [,]. Along this route, PLP partitions in distinct membrane domains, i.e., TX100-resistant or CHAPS-resistant, and expose different conformational epitopes during respectively biosynthetic (red, ET3) and transcytotic (blue, O10) transport. In the presence of MAL (lower part), the distinct partitioning of PLP in distinct membrane microdomains is lost and both conformational epitopes are exposed along the entire membrane. These MAL-mediated changes allow for lateral diffusion of PLP from the cell body plasma membrane to the myelin membrane (green, ET3/O10).
